Type: protein
Organism: Homo sapiens

Curated causal relations that act on it:
SP1 (Transcription factor Sp1) increases the expression of [this protein] by transcriptional regulation (indirect).
  Evidence (PMID 11259630; Homo sapiens): Cotransfection experiments show that Sp1 and its closely related family member Sp4 can trans-activate MAO B promoter activity through the proximal cluster of Sp1 sites and its activation can be repressed by the over-expression of Sp3 and a related family member BTEB2.

SP4 (Transcription factor Sp4) increases the expression of [this protein] by transcriptional regulation (indirect).
  Evidence (PMID 11259630; Homo sapiens): Cotransfection experiments show that Sp1 and its closely related family member Sp4 can trans-activate MAO B promoter activity through the proximal cluster of Sp1 sites and its activation can be repressed by the over-expression of Sp3 and a related family member BTEB2.

(-)-selegiline (chemical) down-regulates the activity of [this protein] by chemical inhibition.
  Evidence (PMID 21377879; in vitro): All the compounds were found as extremely potent and selective towards MAO-B, (Table 2) with at least 100 times more potent than the positive control selegiline.

Phenelzine (chemical) down-regulates the activity of [this protein] by chemical inhibition.
  Evidence (PMID 18426226; in vitro): Phenylethylhydrazine stoichiometrically reduces the covalent FAD moieties of MAO A and of MAO B. Molecular oxygen is required for the inhibition reactions, and the level of O2 consumption for phenylethylhydrazine is 6-7-fold higher with either MAO A or MAO B than for the corresponding reactions with benzylhydrazine or phenylhydrazine.

moclobemide (chemical) down-regulates the activity of [this protein] by chemical inhibition.
  Evidence (PMID 21680183; in vitro): Twenty-two pyrazoline derivatives were synthesized and tested for their human MAO (hMAO) inhibitory activity. Twelve molecules with unsubstituted ring A and substituted ring C (5–16) were found to be potent inhibitors of hMAO-A isoform with SIMAO-A in the order 103 and 104.

CDCA7L (Cell division cycle-associated 7-like protein) represses the expression of [this protein] by transcriptional regulation (indirect).
  Evidence (PMID 20980443; Homo sapiens): we identified two novel transcriptional repressors of MAO B, E2F-associated phosphoprotein (EAPP) and R1 (RAM2/CDCA7L/JPO2), that down-regulate MAO B via MAO B core promoter, which contains Sp1 sites.

EAPP (E2F-associated phosphoprotein) represses the expression of [this protein] by transcriptional regulation (indirect).
  Evidence (PMID 20980443; Homo sapiens): we identified two novel transcriptional repressors of MAO B, E2F-associated phosphoprotein (EAPP) and R1 (RAM2/CDCA7L/JPO2), that down-regulate MAO B via MAO B core promoter, which contains Sp1 sites.

SP3 (Transcription factor Sp3) represses the expression of [this protein] by transcriptional regulation (indirect).
  Evidence (PMID 11259630; Homo sapiens): Cotransfection experiments show that Sp1 and its closely related family member Sp4 can trans-activate MAO B promoter activity through the proximal cluster of Sp1 sites and its activation can be repressed by the over-expression of Sp3 and a related family member BTEB2.

Regulated entity: MAOB
Identifier: P27338
Protein name: Amine oxidase [flavin-containing] B